S-(hercyn-2-yl)-L-cysteine S-oxide + H2O = 2-sulfenohercynine + pyruvate + NH4(+)
Rhea reaction RHEA:52780

Left side:
- S-(hercyn-2-yl)-L-cysteine S-oxide [hercynylcysteine sulfoxide zwitterion]: CHEBI:82706; formula C12H20N4O5S, charge 0; SMILES C[N+](C)(C)[C@@H](Cc1c[nH]c(S(=O)C[C@H]([NH3+])C(=O)[O-])n1)C(=O)[O-]
- H2O [water]: CHEBI:15377; formula H2O, charge 0; SMILES O
Right side:
- 2-sulfenohercynine: CHEBI:136834; formula C9H15N3O3S, charge 0; SMILES C[N+](C)(C)[C@@H](Cc1c[nH]c(SO)n1)C(=O)[O-]
- pyruvate: CHEBI:15361; formula C3H3O3, charge -1; SMILES CC(=O)C(=O)[O-]
- NH4(+) [ammonium]: CHEBI:28938; formula H4N, charge 1; SMILES [NH4+]
Reaction SMILES (left to right): C[N+](C)(C)[C@@H](CC1=CNC(S(=O)C[C@H]([NH3+])C(=O)[O-])=N1)C(=O)[O-].[H]O[H]>>C[N+](C)(C)[C@@H](CC1=CNC(SO)=N1)C(=O)[O-].CC(=O)C(=O)[O-].[H][N+]([H])([H])[H]
Status: approved, chemically balanced.
Cross-references: MetaCyc RXN-18088; KEGG R11864
Comment: RHEA:52780 part of RHEA:42688

Enzymes curated in Swiss-Prot (5 proteins, 5 organisms):
- Mycolicibacterium smegmatis (strain ATCC 700084 / mc(2)155) (Mycobacterium smegmatis): egtE, Hercynylcysteine sulfoxide lyase (A0R5M7; physiological direction left-to-right; experimental; PMID:26149121)
- Mycobacterium tuberculosis (strain ATCC 25618 / H37Rv): egtE, Hercynylcysteine sulfoxide lyase (O69668; physiological direction left-to-right; by sequence model)
- Mycobacterium tuberculosis (strain CDC 1551 / Oshkosh): egtE, Hercynylcysteine sulfoxide lyase (Q7D515; physiological direction left-to-right; by sequence model)
- Neurospora crassa (strain ATCC 24698 / 74-OR23-1A / CBS 708.71 / DSM 1257 / FGSC 987): egt-2, Hercynylcysteine sulfoxide lyase (A7UX13; physiological direction left-to-right; by similarity)
- Schizosaccharomyces pombe (strain 972 / ATCC 24843) (Fission yeast): egt2, Hercynylcysteine sulfoxide lyase (O94431; physiological direction left-to-right; by similarity)

Literature: PMID:24828577, PMID:20420449, PMID:25275953, PMID:26149121
